Organism: Burkholderia orbicola (strain MC0-3)

Sub-pathway: CoA from (R)-pantothenate
Step 1 of 5: Type III pantothenate kinase, gene coaX (Bcenmc03_2920), UniProt B1JZB2, EC 2.7.1.33
  (R)-pantothenate + ATP = (R)-4'-phosphopantothenate + ADP + H(+) [RHEA:16373]
  Cofactors: NH4(+), K(+)
  Location: Cytoplasm
  Evidence for the pathway: by sequence model
Step 4 of 5: Phosphopantetheine adenylyltransferase, gene coaD (Bcenmc03_2818), UniProt B1JYQ4, EC 2.7.7.3
  (R)-4'-phosphopantetheine + ATP + H(+) = 3'-dephospho-CoA + diphosphate [RHEA:19801]
  Cofactors: Mg(2+)
  Location: Cytoplasm
  Evidence for the pathway: by sequence model

Pathway: coenzyme A biosynthesis (cofactor biosynthesis) in Burkholderia orbicola (strain MC0-3).
